Function and mechanism of exosomes derived from different cells as communication mediators in colorectal cancer metastasis
Function and mechanism of exosomes derived from different cells as communication mediators in colorectal cancer metastasis. Chen Yimin E, et al. iScience. 2024 Apr 19;27(4). PMC10945197, F1

Exosomes derived from CRC promote tumor invasion and migrationFor instance, exosomal circCOG2 released by CRC cells in normoxic conditions regulated the invasion and migration abilities of tumor cells by activating the miR-1305/TGF-β2/SMAD3 signaling pathway

Text mining of the figure suggests these Homo sapiens genes: MALAT1, FUT4, CXCL12, SMAD3, MTOR, PTEN, MSI1, CDC42, MIR4299, ZBTB4, RHOA
